MAT2B: innate immunity interactions
Curated in InnateDB. Organism: Homo sapiens.

- MAT2B interacts with ELAVL1 (physical association; MAT2B rna). anti bait coimmunoprecipitation, epithelial cell, cervical cancer cell line, PMID 19322201